Functional roles, each with the reactions it catalyses.

Inositol-1-phosphate synthase (EC 5.5.1.4)
  D-glucose-6-phosphate => Inositol 1-phosphate (rxn00609)
Inositol-1-monophosphatase (EC 3.1.3.25)
  H2O + Inositol 1-phosphate => Phosphate + L-Inositol (rxn00881)
  H2O + Inositol 4-phosphate => Phosphate + L-Inositol (rxn00882)
  H2O + Inositol 3-phosphate => Phosphate + L-Inositol (rxn00883)

These steps belong to the SEED subsystem Di-Inositol-Phosphate biosynthesis.
Class: Carbohydrates > Sugar alcohols